A mathematical model

Component cortisol
  values: cortisol = 0 mcg ml, k1 = 500000 first order rate constant, k2 = 0.01 flux, k3 = 0.01 first order rate constant
  d(cortisol)/dtime = k1 * ACTH + k2 - k3 * cortisol
Component ACTH
  values: ACTH = 0 mcg ml, k4 = 10 first order rate constant, k5 = 0.004 flux, k6 = 0.035 first order rate constant, Kd = 0.004 mcg ml, Imax = 0.99
  d(ACTH)/dtime = k4 * CRH + k5 - (k6 * ACTH + (k4 * CRH + k5) * Imax * cortisol / (Kd + cortisol))
Component CRH
  values: CRH = 50 mcg ml, k7 = 1e-06 flux, k8 = 0.01 first order rate constant, pulse = 50 flux
  d(CRH)/dtime = pulse + k7 - k8 * CRH

This is A computer simulation of the hypothalamic-pituitary-adrenal axis (CellML model, repository ModelEngineering/ExplorerSB).

Publication: PMID 7949852

This model runs in OpenCell and COR. The units have been checked and they are consistent. Please note this CellML translation was based on a an online version of the original paper - a version which contains more defined parameter values than the paper linked to from PubMed (the more detailed description). Also there is a typo in this description in the ACTH Module. There should be a minus sign rather than a plus sign infront of (k4*[CRH]+k5) (We thank the original model author for highlighting this). The correct equation is as follows: d[ACTH]/dt = k4*[CRH]+k5 - k6*[ACTH]- (k4*[CRH]+k5)*Imax*[cortisol]/(Kd+[cortisol]). Unfortunately there are no published figures of the results of the original model so we cannot confirm the CellML translation recreates the original published results.
ABSTRACT: This paper describes the construction of a computer model that simulates the hypothalamic-pituitary-adrenal axis (HPA axis) regulation of cortisol production. It is presented to illustrate the process of physiological modeling using standard "off the shelf" technologies. The model simulates components of the HPA axis involved in the continuous secretion and elimination of cortisol, adrenocorticotropin (ACTH), and corticotropin releasing hormone (CRH). The physiological relations of these component pieces were modeled based on the current knowledge of their functioning. Rate constants, half lives, and receptor affinities were assigned values derived from the experimental literature. At its current level of development the model is able to accurately simulate the timing, magnitude and decay of the ACTH and cortisol concentration peaks resulting from the ovine-CRH stimulation test in normal and hypercortisolemic patients. The model will be used to predict the effects of lesions in different components of the HPA axis on the time course of cortisol and ACTH levels. We plan to use the model to explore the experimental conditions required to distinguish mechanisms underlying various disorders of the HPA axis, particularly depression. Efforts are currently underway to validate the model for a large variety of normal and pathological perturbations of the HPA axis.
The complete paper reference is cited below:
A computer simulation of the hypothalamic-pituitary-adrenal axis, J. Gonzalez-Heydrich, R.J. Steingard and I Kohane, 1994, Eighteenth Annual Proceedings of the Symposium for Computer Applications in Medical Care, pp1010. PubMed ID: 7949852